Gapdh (MGI:MGI:95640)
Organism: Mus musculus
Type: Gene Ontology causal activity model

Annotated activities:
- Gapdh has glyceraldehyde-3-phosphate dehydrogenase (NAD+) (phosphorylating) activity [PMID 15665293]
- Gapdh acts causally upstream of or within multicellular organism development [PMID 3796661]
Other statements:
- Gapdh (located in cytoplasm (part of erythrocyte)) [PMID 18698006]
- Gapdh (located in cytoplasm (part of granulosa cell)) [PMID 17962088]
- Gapdh (located in cytoplasm (part of heart)) [PMID 19075228]
- Gapdh (located in cytoplasm) [PMID 21539824]
- Gapdh (located in cytoplasm) [PMID 32483152]
- Gapdh (located in cytosol (part of heart)) [PMID 23530063]
- Gapdh (located in cytosol (part of metanephros)) [PMID 21413931]
- Gapdh (located in cytosol) [PMID 24101517]
- Gapdh (located in mitochondrion (part of brain)) [PMID 14651853]
- Gapdh (located in mitochondrion (part of heart)) [PMID 14651853]
- Gapdh (located in mitochondrion (part of liver)) [PMID 14651853]
- Gapdh (located in mitochondrion (part of metanephros)) [PMID 14651853]
- Gapdh (located in plasma membrane (part of erythrocyte)) [PMID 18698006]
- Gapdh (part of GAIT complex) [PMID 23071094]
- glyceraldehyde-3-phosphate dehydrogenase (NAD+) (phosphorylating) activity